MNXR116797: RXN-11243.c

Reaction: (E)-4-coumaroyl-CoA = (E)-feruloyl-CoA
Not balanced or not checked.

The same reaction in each source database:
- ModelSEED rxn21570 (RXN-11243.c): 4-Coumaroyl-CoA = Feruloyl-CoA
